Peptidase M10A
Organism: Homo sapiens
Source: UniProt family, family

Members (23):
1. MMP1, MMP10, MMP11, MMP12, MMP13, MMP14, MMP15, MMP16, MMP17, MMP19, MMP2, MMP20, MMP21, MMP23B, MMP24, MMP25, MMP26, MMP27, MMP28, MMP3, MMP7, MMP8, MMP9